Organism: Homo sapiens

Regulation collected from pathway and interaction resources:
1. GAD1+SLC32A1 complex acts on [this complex] [CellChatDB, CellPhoneDB; PMID 23038269, 34417930]
2. GAD1+SLC6A1 complex acts on [this complex] [CellChatDB, CellPhoneDB; PMID 23038269, 34417930]
3. GAD1+SLC6A11 complex acts on [this complex] [CellChatDB, CellPhoneDB; PMID 23038269, 34417930]
4. GAD1+SLC6A12 complex acts on [this complex] [CellChatDB, CellPhoneDB; PMID 23038269, 34417930]
5. GAD1+SLC6A13 complex acts on [this complex] [CellChatDB, CellPhoneDB; PMID 23038269, 34417930]
6. GAD1+SLC6A6 complex acts on [this complex] [CellChatDB, CellPhoneDB; PMID 23038269, 34417930]
7. GAD1+SLC6A8 complex acts on [this complex] [CellChatDB, CellPhoneDB; PMID 23038269, 34417930]
8. GAD2+SLC32A1 complex acts on [this complex] [CellChatDB, CellPhoneDB; PMID 23038269, 34417930]
9. GAD2+SLC6A1 complex acts on [this complex] [CellChatDB, CellPhoneDB; PMID 23038269, 34417930]
10. GAD2+SLC6A11 complex acts on [this complex] [CellChatDB, CellPhoneDB; PMID 23038269, 34417930]
11. GAD2+SLC6A12 complex acts on [this complex] [CellChatDB, CellPhoneDB; PMID 23038269, 34417930]
12. GAD2+SLC6A13 complex acts on [this complex] [CellChatDB, CellPhoneDB; PMID 23038269, 34417930]
13. GAD2+SLC6A6 complex acts on [this complex] [CellChatDB, CellPhoneDB; PMID 23038269, 34417930]
14. GAD2+SLC6A8 complex acts on [this complex] [CellChatDB, CellPhoneDB; PMID 23038269, 34417930]

Intercellular roles and location: cell surface, ion channel, plasma membrane, receptor, transmembrane, transporter

Target: GABRA3+GABRB3+GABRQ
Identifier: complex of P28472_P34903_Q9UN88